ITGAV-ITGB3-CD47-FCER2 complex

Organism: Homo sapiens

Subunits
Leukocyte surface antigen CD47 (CD47, UniProt Q08722). Has a role in both cell adhesion by acting as an adhesion receptor for THBS1 on platelets, and in the modulation of integrins. Plays an important role in memory formation and synaptic plasticity in the hippocampus (By similarity). Receptor for SIRPA, binding to which prevents maturation of immature dendritic cells and inhibits cytokine production by mature dendritic cells. Interaction with SIRPG mediates cell-cell adhesion, enhances superantigen-dependent T-cell-mediated proliferation and costimulates T-cell activation. May play a role in membrane transport and/or integrin dependent signal transduction. May prevent premature elimination of red blood cells. May be involved in membrane permeability changes induced following virus infection.
Low affinity immunoglobulin epsilon Fc receptor (FCER2, UniProt P06734). Low-affinity receptor for immunoglobulin E (IgE) and CR2/CD21. Has essential roles in the regulation of IgE production and in the differentiation of B-cells (it is a B-cell-specific antigen).
Integrin alpha-V (ITGAV, UniProt P06756). The alpha-V (ITGAV) integrins are receptors for vitronectin, cytotactin, fibronectin, fibrinogen, laminin, matrix metalloproteinase-2, osteopontin, osteomodulin, prothrombin, thrombospondin and vWF. They recognize the sequence R-G-D in a wide array of ligands. In case of HIV-1 infection, the interaction with extracellular viral Tat protein seems to enhance angiogenesis in Kaposi's sarcoma lesions.
Integrin beta-3 (ITGB3, UniProt P05106)